Striated muscle contraction
Organism: Bos taurus. WikiPathways WP969.
This pathway was inferred from Homo sapiens pathway WP383 with a 97.0% conversion rate.
Classified as: regulatory pathway; striated muscle cell

Muscle contraction is the process where muscle tissue is activated by a signal from the nervous system. In case of voluntary action the nervous signals are initiated from the brain by so called action potentials. With reflexes these potentials are coming directly from the spinal chord. Striated muscles are a group of muscles also called skeletal and cardiac muscle tissue.

Interactions (the order is not curated; it follows the arrows of the diagram):
1. TCAP -> TTN
2. Myosin Head is linked to Myosin Light Chain (MYL4, MYL3, MYL2, MYL9, MYL1)
3. Ca is linked to Ca

Also drawn, without a connecting line: Regulatory Proteins; Other Structural (MYOM1)

Genes and proteins (38): TNNI3, DES, MYBPC1, TCAP, TNNI1, MYOM1, ACTA2, ACTG1, TNNT1, ACTA1, MYL4, TNNI2, MYBPC3, MYH6, TNNC1, TPM2, TNNC2, VIM, TPM3, MYL3, MYL2, NEB, ACTN3, MYH8, ACTC1, MYH3, TPM4, TTN, TNNT3, TNNT2, MYL9, MYBPC2, DMD, ACTN4, TMOD1, ACTN2, TPM1, MYL1

Diagram labels: Z Disk; M Disk; A Model of Triggering of Striated Muscle; Contraction by Ca++; Actin
Notes on components:
- TTN: similiar to hs: Q10465